Reaction: D-Glucose 1-phosphate + NTP + Activated methyl group + Amino group donor <-> Phosphate + NDP-N-methyl-L-glucosamine (SABIO-RK)